Metabolic and Cellular Compartments of Acetyl-CoA in the Healthy and Diseased Brain
Metabolic and Cellular Compartments of Acetyl-CoA in the Healthy and Diseased Brain. Agnieszka Jankowska-Kulawy, et al. Int J Mol Sci. 2022 Sep;23(17):10073. PMC9456256, F2

Excitotoxity-linked mechanisms of acetyl-CoA deficits in cholinergic neuron injury. Pyruvate is the final product of the glycolytic pathway and also the main precursor of acetyl-CoA generated in neuronal mitochondria by a PDHC-catalysed reaction. Pathologic signals associated with AD and other cholinergic encephalopathies, such as excessive synthesis/accumulation of Aß, episodes of hypoxia/hypoglycaemia and TBI, lead to prolonged depolarisation and excitotoxic stimulation of glutaminergic terminals releasing an excess of glutamate and Zn. This causes increased accumulation of zinc and calcium ions in postsynaptic neurons, stimulating the synthesis of oxygen and nitrosyl free radicals. All these cytotoxic signals directly inhibit PDHC activity. As a result, the synthesis and utilisation of acetyl-CoA in the TCA cycle is reduced, resulting in inhibition of ATP and NAA synthesis. There is also a reduction in acetyl-CoA transport out of mitochondria and the inhibition of hundreds of transacetylation reactions in the neuronal cytoplasm, endoplasmic reticulum and nucleus (see ). In cholinergic neurons, a significant fraction of the cytoplasmic acetyl-CoA pool is utilised for the synthesis of the neurotransmitter ACh. This process is facilitated due to the formation of an ACLY-ChAT complex. However, this additional need for acetyl residues makes cholinergic neurons more sensitive to neurotoxic signals than neurons of other neurotransmitter systems. TDP deficits increase the permeability of neuronal plasma membranes for Zn, Ca and other cytotoxic compounds leading to aggravation of their inhibitory effects on the PDHC and other enzymes of acetyl-CoA metabolism. The supply of alternative precursors of acetyl-CoA, such as lactate, BHB or acetate, may provide additional amounts of this metabolite, bypassing the PDHC and glycolytic pathway. Thereby, they may in part overcome deficit of pyruvate-derived acetyl-CoA. Moreover, inhibition of acetyl-CoA utilisation for lipid synthesis may preserve its pool for key energy-producing pathways. Abbreviations: Enzyme names in the boxes: ACC1, acetyl-CoA carboxylase 1; ACO, aconitase; ACLY, ATP-citrate lyase; ChAT, choline acetyltransferase; CS, citrate synthase; FAS, fatty acid synthetase; GDH, glutamate dehydrogenase; GS, glutamine synthetase; HMGR, β-hydroxy-β-methylglutaryl-CoA reductase; ICDH, isocitrate dehydrogenase-NADP; KDHC, ketoglutarate dehydrogenase complex; LDH, lactic dehydrogenase; NAT, aspartate N-acetyltransferase; PAG, phosphate activated glutaminase; PDHC, pyruvate dehydrogenase complex; TK, thiamine kinase; Other abbreviations: ACh, acetylcholine; Chol., cholesterol; F.A., fatty acids; NAA, N-acetyl-aspartate; SNAT, sodium-coupled neutral amino acid transporter; EAA, excitatory amino acid transporter; GLAST, glutamate and aspartate transporter. Blue arrows, decrease; red arrows, increase; black arrows with dot, inhibition.

Possible Homo sapiens genes, matched automatically to the figure's text: CS, CIC, ACLY, CHAT, FAS
Possible Mus musculus genes, matched automatically to the figure's text: gs, Gs, tk, ap, Cs, Loh1, Cic, Acly, Hc, ao, Chat, Fas, fa
